CAV1
Organism: Homo sapiens

Complexes listed under this subunit:
- NOS3-CAV1 complex: NOS3, CAV1 [CORUM, Compleat; PMID 11425855]
- Caveolin-1 homodimer complex: CAV1 x11 [CORUM, PDB; PMID 15782218; PDB:7sc0]
- NOS3-CAV1-NOSTRIN complex: NOS3, CAV1, NOSTRIN [CORUM, Compleat; PMID 16807357]